Reaction: NADH + H+ + 21-Dehydrocorticosterone <-> NAD+ + Corticosterone (SABIO-RK)

Ovis aries: 21-hydroxysteroid dehydrogenase (NAD+) (EC 1.1.1.150). Source: The 21-Hydroxysteroid Dehydrogenases of Liver. A NICOTINAMIDE ADENINE DINUCLEOTIDE PHOSPHATE DEHYDROGENASE AND TWO NICOTINAMIDE ADENINE DINUCLEOTIDE DEHYDROGENASES (PMID 14253469).
  - 21-Dehydrocorticosterone + NADH + H+ => Corticosterone + NAD+; tissue liver; rate law Michaelis-Menten; pH 5.9, 30 °C; concentration(NADH) 0.00018 M, Km(21-Dehydrocorticosterone) 0.000105 M, concentration(unknown compound) 0.019 mg/ml, concentration(21-Dehydrocorticosterone) 8.7e-05 to 0.000697 M, kcat 0.0006967 s^-1